Reaction: H(+) (MNXM1) + acetate (MNXM26) + H2O2 (MNXM732620) = O2 (MNXM735438) + acetaldehyde (MNXM75) + H2O (WATER)
Mass and charge balanced.
Compounds:
- H(+) (MNXM1; mnx:PROTON), H, charge 1, SMILES [H+]
- acetate (MNXM26; chebi:30089), C2H3O2, charge -1, SMILES CC(=O)[O-]
- H2O2 (MNXM732620; chebi:16240), H2O2, charge 0, SMILES [H]OO[H]
- O2 (MNXM735438; chebi:15379), O2, charge 0, SMILES O=O
- acetaldehyde (MNXM75; chebi:15343), C2H4O, charge 0, SMILES CC=O
- H2O (WATER; mnx:WATER), H2O, charge 0, SMILES [H]O[H]

The same reaction in each source database:
- MetaCyc: acetaldehyde + dioxygen + H2O => H+ + acetate + hydrogen peroxide
- ModelSEED: H2O + O2 + Acetaldehyde = H2O2 + Acetate + H+

Names: RXN-8092.c; aldehyde oxidase
EC numbers: 1.2.3.1 (aldehyde oxidase)
Source identifiers: MetaCyc RXN-8092, ModelSEED rxn19118
MetaNetX MNXR122134
